Regulon: FrlR regulon
Organism: Bacillus subtilis subsp. subtilis str. 168
Source: RegPrecise 3
Regulator type: Transcription factor
Regulation mode: repressor
Size: 7 genes in 4 operons
Method: comparative genomics reconstruction; positions are relative to the first gene's start codon
Biological process: Fructoselysine utilization
Effector: Fructoselysine 6-phosphate
Regulator family: GntR/Others
Regulator locus tag: BSU32560
Regulog: FrlR - Bacillales

Regulated operons:
Operon frlO-frlN-frlM-frlD
  Sites: TAGACTATAATGTTATATAACA at -54 (score 6.1); TGTTATATAACATTATAGTCTA at -44 (score 6.1)
  frlO (BSU32600): Putative fructoselysine ABC transporter, substrate-binding component
  frlN (BSU32590): Putative fructoselysine ABC transporter, permease 2 component
  frlM (BSU32580): Putative fructoselysine ABC transporter, permease component
  frlD (BSU32570): Fructoselysine kinase
Operon frlR
  Site: TGTATTATAACGTCATAATACA at 1 (score 6.5)
  frlR (BSU32560): Transcriptional regulator of fructoselysine utilization, GntR family
Operon yurJ
  Site: TGTATTATGACGTTATAATACA at -144 (score 6.5)
  yurJ (BSU32550): Putative fructoselysine ABC transporter, ATP-binding protein
Operon frlB
  Sites: TTTAATATAACAATATATAATG at -61 (score 5.3); TGTTATATAACGTTATATAATA at -41 (score 6.7)
  frlB (BSU32610): Fructoselysine-6-P-deglycase
